MNXR95401: Acyl-(acyl carrier protein):phosphate acyltransferase (C18:1)

Reaction: Octadecanoyl-phosphate (n-C18:1) (MNXM147529) + acyl carrier protein = Cis-octadec-11-enoyl-[acyl-carrier protein] (n-C18:1) (MNXM89950) + phosphate (MNXM9)
Not balanced or not checked.
Compounds:
- Octadecanoyl-phosphate (n-C18:1) (MNXM147529; biggM:ocdceap)
- acyl carrier protein (named as in the source reaction)
- Cis-octadec-11-enoyl-[acyl-carrier protein] (n-C18:1) (MNXM89950; biggM:octeACP), C29H53N2O8PS*, charge -1, SMILES [*]OP(=O)([O-])OCC(C)(C)C(O)C(=O)NCCC(=O)NCCSC(=O)CCCCCCCCCCCCCCCC=C
- phosphate (MNXM9; chebi:43474), HO4P, charge -2, SMILES [H]OP(=O)([O-])[O-]

The same reaction in each source database:
- BiGG ACPPAT181 (Acyl-(acyl carrier protein):phosphate acyltransferase (C18:1)): Acyl carrier protein + Octadecanoyl-phosphate (n-C18:1) = H+ + Cis-octadec-11-enoyl-[acyl-carrier protein] (n-C18:1) + Phosphate
